# O-Antigen nucleotide sugar biosynthesis (part 2 of 2)
KEGG reference pathway map00541

## GDP-DDmanHep biosynthesis, sedoheptulose-7P => GDP-DDmanHep (module M01028)
(3) D-glycero-alpha-D-manno-Heptose 1,7-bisphosphate => D-glycero-alpha-D-manno-Heptose 1-phosphate. Reaction R09771: D-glycero-alpha-D-manno-Heptose 1,7-bisphosphate + H2O <=> D-glycero-alpha-D-manno-Heptose 1-phosphate + Orthophosphate [EC 3.1.3.83]. Catalysed by D-glycero-D-manno-heptose 1,7-bisphosphate phosphatase (gmhB, K03273). Genes: E. coli gmhB.
(4) D-glycero-alpha-D-manno-Heptose 1-phosphate => GDP-D-glycero-alpha-D-manno-heptose. Reaction R09772: D-glycero-alpha-D-manno-Heptose 1-phosphate + GTP <=> GDP-D-glycero-alpha-D-manno-heptose + Diphosphate [EC 2.7.7.71]. Catalysed by D-glycero-alpha-D-manno-heptose 1-phosphate guanylyltransferase (hddC, K15669).

## CDP-Abe biosynthesis, Glc-1P => CDP-Abe (module M01030)
(1) D-Glucose 1-phosphate <=> CDP-glucose. Reaction R00956 (rfbF), as in step 1 of module M01029.
(2) CDP-glucose => CDP-4-dehydro-6-deoxy-D-glucose. Reaction R02426 (rfbG), as in step 2 of module M01029.
(3) CDP-4-dehydro-6-deoxy-D-glucose => CDP-4-dehydro-3,6-dideoxy-D-glucose. Reaction R03391 (ascD, ascC), as in step 3 of module M01029. Alternatively: Reaction R03392 (ascD, ascC), as in step 3 of module M01029.
(4) CDP-4-dehydro-3,6-dideoxy-D-glucose => CDP-abequose. Reaction R08711: CDP-4-dehydro-3,6-dideoxy-D-glucose + NADPH + H+ <=> CDP-abequose + NADP+ [EC 1.1.1.341, 4.2.1.-]. Catalysed by CDP-abequose synthase (rfbJ, K12455); CDP-abequose synthase (rfbJ, K19632).

## UDP-GalNAcA biosynthesis, UDP-GlcNAc => UDP-GalNAcA (module M01036)
(1) UDP-N-acetyl-alpha-D-glucosamine => UDP-N-acetyl-2-amino-2-deoxy-D-glucuronate. Reaction R00421 (wbpO, wbpA, tviB), as in step 1 of module M01035.
(2) Reaction R08706: UDP-N-acetyl-2-amino-2-deoxy-D-glucuronate <=> UDP-N-acetyl-D-galactosaminuronic acid [EC 5.1.3.45, 5.1.3.-]. Catalysed by UDP-N-acetylglucosamine/UDP-N-acetyl-alpha-D-glucosaminouronate 4-epimerase (wbpP, K02473); UDP-N-acetyl-alpha-D-glucosaminouronate 4-epimerase (tviC, vipB, K22925).
(3) From the substrate of step 1: Reaction R00418: UDP-N-acetyl-alpha-D-glucosamine <=> UDP-N-acetyl-D-galactosamine [EC 5.1.3.2, 5.1.3.7]. Catalysed by UDP-N-acetylglucosamine/UDP-N-acetyl-alpha-D-glucosaminouronate 4-epimerase (wbpP, K02473).
(4) UDP-N-acetyl-D-galactosamine => UDP-N-acetyl-D-galactosaminuronic acid. Reaction R06894: UDP-N-acetyl-D-galactosamine + 2 NAD+ + H2O <=> UDP-N-acetyl-D-galactosaminuronic acid + 2 NADH + 2 H+ [EC 1.1.1.-]. Catalysed by UDP-N-acetyl-D-glucosamine/UDP-N-acetyl-D-galactosamine dehydrogenase (wbpO, K02474).

## dTDP-6-deoxy-L-Tal biosynthesis, Glc-1P => dTDP-6-deoxy-L-Tal (module M01022)
(1) D-Glucose 1-phosphate => dTDP-glucose. Reaction R02328 (rfbA, UDP-N-acetylglucosamine diphosphorylase / glucose-1-phosphate thymidylyltransferase / UDP-N-acetylgalactosamine diphosphorylase / glucosamine-1-phosphate N-acetyltransferase / galactosamine-1-phosphate N-acetyltransferase), as in step 1 of module M01023.
(2) dTDP-glucose => dTDP-4-oxo-6-deoxy-D-glucose. Reaction R06513 (rfbB), as in step 2 of module M01023.
(3) dTDP-4-oxo-6-deoxy-D-glucose => dTDP-4-dehydro-beta-L-rhamnose. Reaction R06514 (rfbC, rfbCD), as in step 3 of module M00793.
(4) dTDP-4-dehydro-beta-L-rhamnose => dTDP-6-deoxy-beta-L-talose. Reaction R10190: dTDP-6-deoxy-beta-L-talose + NAD+ <=> dTDP-4-dehydro-beta-L-rhamnose + NADH + H+ [EC 1.1.1.339, 1.1.1.344]. Catalysed by dTDP-6-deoxy-L-talose 4-dehydrogenase (NAD+) (tll, K19180); dTDP-6-deoxy-L-talose 4-dehydrogenase [NAD(P)+] (tal, K19652). Alternatively: Reaction R02776: dTDP-6-deoxy-beta-L-talose + NADP+ <=> dTDP-4-dehydro-beta-L-rhamnose + NADPH + H+ [EC 1.1.1.134, 1.1.1.344]. Catalysed by dTDP-6-deoxy-L-talose 4-dehydrogenase [NAD(P)+] (tal, K19652).

## dTDP-D-Fucf biosynthesis, Glc-1P => dTDP-D-Fucf (module M01027)
(1) D-Glucose 1-phosphate => dTDP-glucose. Reaction R02328 (rfbA, UDP-N-acetylglucosamine diphosphorylase / glucose-1-phosphate thymidylyltransferase / UDP-N-acetylgalactosamine diphosphorylase / glucosamine-1-phosphate N-acetyltransferase / galactosamine-1-phosphate N-acetyltransferase), as in step 1 of module M01023.
(2) dTDP-glucose => dTDP-4-oxo-6-deoxy-D-glucose. Reaction R06513 (rfbB), as in step 2 of module M01023.
(3) dTDP-4-oxo-6-deoxy-D-glucose => dTDP-D-fucose. Reaction R05687: dTDP-D-fucose + NADP+ <=> dTDP-4-oxo-6-deoxy-D-glucose + NADPH + H+ [EC 1.1.1.266]. Catalysed by dTDP-4-dehydro-6-deoxyglucose reductase (fcd, K13306).
(4) Reaction R10536: dTDP-D-fucose <=> dTDP-alpha-D-fucofuranose [EC 5.4.99.59]. Catalysed by dTDP-fucopyranose mutase (fcf2, K20678).

## dTDP-D-Fuc4NAc biosynthesis, Glc-1P => dTDP-D-Fuc4NAc (module M01025)
(1) D-Glucose 1-phosphate => dTDP-glucose. Reaction R02328 (rfbA, UDP-N-acetylglucosamine diphosphorylase / glucose-1-phosphate thymidylyltransferase / UDP-N-acetylgalactosamine diphosphorylase / glucosamine-1-phosphate N-acetyltransferase / galactosamine-1-phosphate N-acetyltransferase), as in step 1 of module M01023.
(2) dTDP-glucose => dTDP-4-oxo-6-deoxy-D-glucose. Reaction R06513 (rfbB), as in step 2 of module M01023.
(3) dTDP-4-oxo-6-deoxy-D-glucose => dTDP-4-amino-4,6-dideoxy-D-galactose. Reaction R04438: dTDP-4-amino-4,6-dideoxy-D-galactose + 2-Oxoglutarate <=> dTDP-4-oxo-6-deoxy-D-glucose + L-Glutamate [EC 2.6.1.59]. Catalysed by dTDP-4-amino-4,6-dideoxygalactose transaminase (wecE, rffA, K02805). Genes: E. coli wecE.
(4) dTDP-4-amino-4,6-dideoxy-D-galactose => dTDP-4-acetamido-4,6-dideoxy-alpha-D-galactose. Reaction R10142: Acetyl-CoA + dTDP-4-amino-4,6-dideoxy-D-galactose <=> CoA + dTDP-4-acetamido-4,6-dideoxy-alpha-D-galactose [EC 2.3.1.210]. Catalysed by dTDP-4-amino-4,6-dideoxy-D-galactose acyltransferase (rffC, wecD, K16704). Genes: E. coli rffC.

## dTDP-Qui4NAc biosynthesis, Glc-1P => dTDP-Qui4NAc (module M01026)
(1) D-Glucose 1-phosphate => dTDP-glucose. Reaction R02328 (rfbA, UDP-N-acetylglucosamine diphosphorylase / glucose-1-phosphate thymidylyltransferase / UDP-N-acetylgalactosamine diphosphorylase / glucosamine-1-phosphate N-acetyltransferase / galactosamine-1-phosphate N-acetyltransferase), as in step 1 of module M01023.
(2) dTDP-glucose => dTDP-4-oxo-6-deoxy-D-glucose. Reaction R06513 (rfbB), as in step 2 of module M01023.
(3) dTDP-4-oxo-6-deoxy-D-glucose => dTDP-4-amino-4,6-dideoxy-D-glucose. Reaction R02773: dTDP-4-amino-4,6-dideoxy-D-glucose + 2-Oxoglutarate <=> dTDP-4-oxo-6-deoxy-D-glucose + L-Glutamate [EC 2.6.1.33]. Catalysed by dTDP-4-amino-4,6-dideoxy-D-glucose transaminase (vioA, K20429).
(4) dTDP-4-amino-4,6-dideoxy-D-glucose => dTDP-4-acetamido-4,6-dideoxy-D-glucose. Reaction R10174: Acetyl-CoA + dTDP-4-amino-4,6-dideoxy-D-glucose <=> CoA + dTDP-4-acetamido-4,6-dideoxy-D-glucose [EC 2.3.1.209]. Catalysed by dTDP-4-amino-4,6-dideoxy-D-glucose acyltransferase (vioB, K21379).

## CMP-Neu5Ac biosynthesis, bacteria, UDP-GlcNAc => CMP-Neu5Ac (module M00922)
(1) UDP-N-acetyl-alpha-D-glucosamine => N-Acetyl-D-mannosamine. Reaction R00414 (siaA, GNE, neuC), as in step 1 of module M00955.
(2) N-Acetyl-D-mannosamine => N-Acetylneuraminate. Reaction R01804: N-Acetylneuraminate + Orthophosphate <=> N-Acetyl-D-mannosamine + Phosphoenolpyruvate + H2O [EC 2.5.1.56]. Catalysed by N-acetylneuraminate synthase (neuB, nnaB, K01654).
(3) N-Acetylneuraminate <=> CMP-N-acetylneuraminate. Reaction R01117 (neuA, CMAS), as in step 5 of module M00955.

## CMP-KDN biosynthesis, Man-6P => CMP-KDN (module M00954)
(1) D-Mannose 6-phosphate => 3-Deoxy-D-glycero-D-galacto-non-2-ulopyranosonate 9-phosphate. Reaction R11439: Phosphoenolpyruvate + D-Mannose 6-phosphate + H2O <=> 3-Deoxy-D-glycero-D-galacto-non-2-ulopyranosonate 9-phosphate + Orthophosphate [EC 2.5.1.132]. Catalysed by sialic acid synthase (NANS, SAS, K05304); 3-deoxy-D-glycero-D-galacto-nononate 9-phosphate synthase (K21279). Genes: human NANS.
(2) 3-Deoxy-D-glycero-D-galacto-non-2-ulopyranosonate 9-phosphate => 3-Deoxy-D-glycero-D-galacto-non-2-ulopyranosonate. Reaction R11440: 3-Deoxy-D-glycero-D-galacto-non-2-ulopyranosonate 9-phosphate + H2O <=> 3-Deoxy-D-glycero-D-galacto-non-2-ulopyranosonate + Orthophosphate [EC 3.1.3.103]. Catalysed by 3-deoxy-D-glycero-D-galacto-nononate 9-phosphatase (K21055).
(3) 3-Deoxy-D-glycero-D-galacto-non-2-ulopyranosonate => CMP-3-deoxy-D-glycero-D-galacto-non-2-ulopyranosonate. Reaction R11441: CTP + 3-Deoxy-D-glycero-D-galacto-non-2-ulopyranosonate <=> Diphosphate + CMP-3-deoxy-D-glycero-D-galacto-non-2-ulopyranosonate [EC 2.7.7.92]. Catalysed by N-acylneuraminate/3-deoxy-D-glycero-D-galacto-nononate cytidylyltransferase (CMAS, K21749); 3-deoxy-D-glycero-D-galacto-nononate cytidylyltransferase (K21750). Genes: human CMAS.

## UDP-yelosamine biosynthesis, UDP-GlcNAc => UDP-yelosamine (module M01033)
(1) UDP-N-acetyl-alpha-D-glucosamine => UDP-2-acetamido-4-dehydro-2,6-dideoxyglucose. Reaction R10266 (pglF, wbpM, elg1, pdeG), as in step 1 of module M01012.
(2) UDP-2-acetamido-4-dehydro-2,6-dideoxyglucose => UDP-2-acetamido-4-amino-2,4,6-trideoxy-D-galactose. Reaction R13442: UDP-2-acetamido-4-dehydro-2,6-dideoxyglucose + L-Glutamate <=> UDP-2-acetamido-4-amino-2,4,6-trideoxy-D-galactose + 2-Oxoglutarate [EC 2.6.1.-]. Catalysed by UDP-4-amino-4,6-dideoxy-N-acetyl-beta-L-altrosamine / UDP-2-acetamido-4-dehydro-2,6-dideoxyglucose transaminase (aatB, pat, K25626).
(3) UDP-2-acetamido-4-amino-2,4,6-trideoxy-D-galactose => UDP-yelosamine. Reaction R13401: ATP + UDP-2-acetamido-4-amino-2,4,6-trideoxy-D-galactose + 2-Oxoglutarate <=> ADP + Orthophosphate + UDP-yelosamine [EC 6.3.2.65]. Catalysed by UDP-2-acetamido-4-amino-2,4,6-trideoxy-alpha-D-galactose:2-oxoglutarate ligase (pyl, K27969).

## GDP-L-Col biosynthesis, GDP-Man => GDP-L-Col (module M01017)
(1) GDP-mannose => GDP-4-dehydro-6-deoxy-D-mannose. Reaction R00888: GDP-mannose <=> GDP-4-dehydro-6-deoxy-D-mannose + H2O [EC 4.2.1.47]. Catalysed by GDPmannose 4,6-dehydratase (gmd, GMDS, K01711). Genes: human GMDS; Arabidopsis MUR1, GMD1; E. coli gmd.
(2) GDP-4-dehydro-6-deoxy-D-mannose => GDP-4-dehydro-3,6-dideoxy-alpha-D-mannose. Reaction R11409: GDP-4-dehydro-6-deoxy-D-mannose + L-Glutamate <=> GDP-4-dehydro-3,6-dideoxy-alpha-D-mannose + 2-Oxoglutarate + Ammonia [EC 4.2.1.168]. Catalysed by GDP-4-dehydro-6-deoxy-alpha-D-mannose 3-dehydratase (colD, K21131).
(3) GDP-4-dehydro-3,6-dideoxy-alpha-D-mannose => GDP-beta-L-colitose. Reaction R10420: GDP-beta-L-colitose + NAD+ <=> GDP-4-dehydro-3,6-dideoxy-alpha-D-mannose + NADH + H+ [EC 1.1.1.356]. Catalysed by GDP-L-colitose synthase (colC, K21130). Alternatively: Reaction R10421: GDP-beta-L-colitose + NADP+ <=> GDP-4-dehydro-3,6-dideoxy-alpha-D-mannose + NADPH + H+ [EC 1.1.1.356]. Catalysed by GDP-L-colitose synthase (colC, K21130).

## GDP-D-Rha4NFormyl biosynthesis, GDP-Man => GDP-D-Rha4N => GDP-D-Rha4NFormyl (module M01034)
(1) GDP-mannose => GDP-4-dehydro-6-deoxy-D-mannose. Reaction R00888 (gmd), as in step 1 of module M01017.
(2) GDP-4-dehydro-6-deoxy-D-mannose => GDP-4-amino-4,6-dideoxy-alpha-D-mannose. Reaction R10460: GDP-4-amino-4,6-dideoxy-alpha-D-mannose + 2-Oxoglutarate <=> GDP-4-dehydro-6-deoxy-D-mannose + L-Glutamate [EC 2.6.1.102]. Catalysed by perosamine synthetase (per, rfbE, K13010).
(3) GDP-4-amino-4,6-dideoxy-alpha-D-mannose => GDP-N-formyl-alpha-D-perosamine. Reaction R12790: 10-Formyltetrahydrofolate + GDP-4-amino-4,6-dideoxy-alpha-D-mannose <=> Tetrahydrofolate + GDP-N-formyl-alpha-D-perosamine [EC 2.1.2.14]. Catalysed by GDP-perosamine N-formyltransferase (wbkC, K00607).

## UDP-BacNAc4NAc biosynthesis, UDP-GlcNAc => UDP-BacNAc4NAc (module M01010)
(1) UDP-N-acetyl-alpha-D-glucosamine => UDP-2-acetamido-4-dehydro-2,6-dideoxyglucose. Reaction R10266 (pglF, wbpM, elg1, pdeG), as in step 1 of module M01012.
(2) UDP-2-acetamido-4-dehydro-2,6-dideoxyglucose => UDP-2-acetamido-4-amino-2,4,6-trideoxy-alpha-D-glucose. Reaction R04529 (pglE, elg2), as in step 2 of module M01012.
(3) UDP-2-acetamido-4-amino-2,4,6-trideoxy-alpha-D-glucose => UDP-N,N'-diacetylbacillosamine. Reaction R10099: UDP-2-acetamido-4-amino-2,4,6-trideoxy-alpha-D-glucose + Acetyl-CoA <=> UDP-N,N'-diacetylbacillosamine + CoA [EC 2.3.1.203]. Catalysed by UDP-N-acetylbacillosamine N-acetyltransferase (pglD, K15913).

## CMP-Leg5Ac7Ac biosynthesis, UDP-BacNAc4NAc => CMP-Leg5Ac7Ac (module M01011)
(1) UDP-N,N'-diacetylbacillosamine => 2,4-Diacetamido-2,4,6-trideoxy-D-mannopyranose. Reaction R10187: UDP-N,N'-diacetylbacillosamine + H2O <=> UDP + 2,4-Diacetamido-2,4,6-trideoxy-D-mannopyranose [EC 3.2.1.184]. Catalysed by GDP/UDP-N,N'-diacetylbacillosamine 2-epimerase (hydrolysing) (legG, neuC2, K18429).
(2) 2,4-Diacetamido-2,4,6-trideoxy-D-mannopyranose => N,N'-Diacetyllegionaminate. Reaction R10304: 2,4-Diacetamido-2,4,6-trideoxy-D-mannopyranose + Phosphoenolpyruvate + H2O <=> N,N'-Diacetyllegionaminate + Orthophosphate [EC 2.5.1.101]. Catalysed by N,N'-diacetyllegionaminate synthase (legI, neuB2, K18430).
(3) N,N'-Diacetyllegionaminate => CMP-N,N'-diacetyllegionaminate. Reaction R10182: CTP + N,N'-Diacetyllegionaminate <=> CMP-N,N'-diacetyllegionaminate + Diphosphate [EC 2.7.7.82]. Catalysed by CMP-N,N'-diacetyllegionaminic acid synthase (legF, ptmB, K18431).

## UDP-L-Rha biosynthesis, UDP-Glc => UDP-L-Rha (module M01021)
(1) UDP-glucose => UDP-4-dehydro-6-deoxy-D-glucose. Reaction R00293: UDP-glucose <=> UDP-4-dehydro-6-deoxy-D-glucose + H2O [EC 4.2.1.76]. Catalysed by UDP-glucose 4,6-dehydratase (RHM, K12450). Genes: Arabidopsis MUM4, RHM1, RHM3.
(2) Reaction R08704: UDP-4-dehydro-6-deoxy-D-glucose <=> UDP-4-keto-rhamnose [EC 1.1.1.-, 5.1.3.-]. Catalysed by 3,5-epimerase/4-reductase (UER1, K12451). Genes: Arabidopsis NRS/ER.
(3) UDP-4-keto-rhamnose => UDP-L-rhamnose. Reaction R08705: UDP-4-keto-rhamnose + NADPH + H+ <=> UDP-L-rhamnose + NADP+ [EC 1.1.1.-]. Catalysed by 3,5-epimerase/4-reductase (UER1, K12451). Genes: Arabidopsis NRS/ER.

## GDP-D-Rha4NAc biosynthesis, GDP-Man => GDP-D-Rha4N => GDP-D-Rha4NAc (module M01020)
(1) GDP-mannose => GDP-4-dehydro-6-deoxy-D-mannose. Reaction R00888 (gmd), as in step 1 of module M01017.
(2) GDP-4-dehydro-6-deoxy-D-mannose => GDP-4-amino-4,6-dideoxy-alpha-D-mannose. Reaction R10460 (per), as in step 2 of module M01034.
(3) GDP-4-amino-4,6-dideoxy-alpha-D-mannose => GDP-4-acetamido-4,6-dideoxy-alpha-D-mannose. Reaction R10514: Acetyl-CoA + GDP-4-amino-4,6-dideoxy-alpha-D-mannose <=> CoA + GDP-4-acetamido-4,6-dideoxy-alpha-D-mannose [EC 2.3.1.227]. Catalysed by GDP-perosamine N-acetyltransferase (perB, wbdR, K17939).

## GDP-L-Fuc biosynthesis, GDP-Man => GDP-L-Fuc (module M01016)
(1) GDP-mannose => GDP-4-dehydro-6-deoxy-D-mannose. Reaction R00888 (gmd), as in step 1 of module M01017.
(2) GDP-4-dehydro-6-deoxy-D-mannose => GDP-L-fucose. Reaction R05692: GDP-L-fucose + NADP+ <=> GDP-4-dehydro-6-deoxy-D-mannose + NADPH + H+ [EC 1.1.1.271]. Catalysed by GDP-L-fucose synthase (TSTA3, fcl, K02377). Genes: human GFUS; Arabidopsis GER2, GER1; E. coli fcl.

## UDP-D-FucNAc4N biosynthesis, UDP-GlcNAc => UDP-D-FucNAc4N (module M01037)
(1) UDP-N-acetyl-alpha-D-glucosamine => UDP-2-acetamido-4-dehydro-2,6-dideoxyglucose. Reaction R10266 (pglF, wbpM, elg1, pdeG), as in step 1 of module M01012.
(2) UDP-2-acetamido-4-dehydro-2,6-dideoxyglucose => UDP-2-acetamido-4-amino-2,4,6-trideoxy-D-galactose. Reaction R13442 (aatB), as in step 2 of module M01033. Alternatively: Reaction R13087: UDP-2-acetamido-4-dehydro-2,6-dideoxyglucose <=> UDP-2-acetamido-4-amino-2,4,6-trideoxy-D-galactose. Catalysed by UDP-4-amino-4-deoxy-L-arabinose-oxoglutarate aminotransferase (wbgX, K26217).

## UDP-D-FucNAc biosynthesis, UDP-GlcNAc => UDP-D-FucNAc (module M01032)
(1) UDP-N-acetyl-alpha-D-glucosamine => UDP-2-acetamido-4-dehydro-2,6-dideoxyglucose. Reaction R10266 (pglF, wbpM, elg1, pdeG), as in step 1 of module M01012.
(2) Reaction R12555: UDP-2-acetamido-4-dehydro-2,6-dideoxyglucose <=> UDP-2-acetamido-2,6-dideoxy-alpha-D-galactose. Catalysed by UDP-4-keto-D-FucNAc 4-reductase (wbpK, K24312).

## UDP-QuiNAc biosynthesis, UDP-GlcNAc => UDP-QuiNAc (module M01009)
(1) UDP-N-acetyl-alpha-D-glucosamine => UDP-2-acetamido-4-dehydro-2,6-dideoxyglucose. Reaction R10266 (pglF, wbpM, elg1, pdeG), as in step 1 of module M01012.
(2) UDP-2-acetamido-4-dehydro-2,6-dideoxyglucose => UDP-2-acetamido-2,6-dideoxy-alpha-D-glucose. Reaction R12556: UDP-2-acetamido-4-dehydro-2,6-dideoxyglucose + NADPH + H+ <=> UDP-2-acetamido-2,6-dideoxy-alpha-D-glucose + NADP+ [EC 1.1.1.426, 1.1.1.-]. Catalysed by UDP-N-acetyl-alpha-D-quinovosamine dehydrogenase (wbpV, wreQ, K24310); UDP-4-keto-6-deoxy-GlcNAc-4-reductase (preQ, K24311). Alternatively: Reaction R12760: UDP-2-acetamido-4-dehydro-2,6-dideoxyglucose + NADH + H+ <=> UDP-2-acetamido-2,6-dideoxy-alpha-D-glucose + NAD+ [EC 1.1.1.426]. Catalysed by UDP-N-acetyl-alpha-D-quinovosamine dehydrogenase (wbpV, wreQ, K24310).

## UDP-ManNAcA biosynthesis, UDP-GlcNAc => UDP-ManNAcA (module M01014)
(1) Reaction R00420: UDP-N-acetyl-alpha-D-glucosamine <=> UDP-N-acetyl-D-mannosamine [EC 5.1.3.14]. Catalysed by UDP-N-acetylglucosamine 2-epimerase (non-hydrolysing) (wecB, K01791). Genes: E. coli wecB.
(2) UDP-N-acetyl-D-mannosamine => UDP-N-acetyl-D-mannosaminouronate. Reaction R03317: UDP-N-acetyl-D-mannosamine + 2 NAD+ + H2O <=> UDP-N-acetyl-D-mannosaminouronate + 2 NADH + 2 H+ [EC 1.1.1.336]. Catalysed by UDP-N-acetyl-D-mannosaminuronic acid dehydrogenase (wecC, K02472). Genes: E. coli wecC.

## GDP-D-Rha biosynthesis, GDP-Man => GDP-D-Rha (module M01018)
(1) GDP-mannose => GDP-4-dehydro-6-deoxy-D-mannose. Reaction R00888 (gmd), as in step 1 of module M01017.
(2) GDP-4-dehydro-6-deoxy-D-mannose => GDP-6-deoxy-D-mannose. Reaction R03397: GDP-6-deoxy-D-mannose + NAD+ <=> GDP-4-dehydro-6-deoxy-D-mannose + NADH + H+ [EC 1.1.1.187, 1.1.1.281]. Catalysed by GDP-4-dehydro-6-deoxy-D-mannose reductase (rmd, K15856). Alternatively: Reaction R03399: GDP-6-deoxy-D-mannose + NADP+ <=> GDP-4-dehydro-6-deoxy-D-mannose + NADPH + H+ [EC 1.1.1.187, 1.1.1.281]. Catalysed by GDP-4-dehydro-6-deoxy-D-mannose reductase (rmd, K15856).

## GDP-6-deoxy-Tal biosynthesis, GDP-Man => GDP-6-deoxy-Tal (module M01019)
(1) GDP-mannose => GDP-4-dehydro-6-deoxy-D-mannose. Reaction R00888 (gmd), as in step 1 of module M01017.
(2) GDP-4-dehydro-6-deoxy-D-mannose => GDP-6-deoxy-D-talose. Reaction R03396: GDP-6-deoxy-D-talose + NAD+ <=> GDP-4-dehydro-6-deoxy-D-mannose + NADH + H+ [EC 1.1.1.135, 1.1.1.187]. Catalysed by GDP-6-deoxy-D-talose 4-dehydrogenase (tld, K22252). Alternatively: Reaction R03398: GDP-6-deoxy-D-talose + NADP+ <=> GDP-4-dehydro-6-deoxy-D-mannose + NADPH + H+ [EC 1.1.1.135, 1.1.1.187]. Catalysed by GDP-6-deoxy-D-talose 4-dehydrogenase (tld, K22252).

## UDP-XylNAc biosynthesis, UDP-GlcNAc => UDP-XylNAc (module M01005)
(1) UDP-N-acetyl-alpha-D-glucosamine => UDP-N-acetyl-2-amino-2-deoxy-D-glucuronate. Reaction R00421 (wbpO, wbpA, tviB), as in step 1 of module M01035.
(2) UDP-N-acetyl-2-amino-2-deoxy-D-glucuronate => UDP-N-acetyl-alpha-D-xylosamine. Reaction R13350: UDP-N-acetyl-2-amino-2-deoxy-D-glucuronate <=> UDP-N-acetyl-alpha-D-xylosamine + CO2 [EC 4.1.1.128]. Catalysed by UDP-N-acetyl-alpha-D-glucosaminuronate decarboxylase (wcaG, K27853).

## GDP-D-Rha4N biosynthesis, Fru-6P => GDP-D-Rha4N (module M01006)
(1) D-Fructose 6-phosphate => D-Mannose 6-phosphate. Reaction R00772: D-Mannose 6-phosphate <=> D-Fructose 6-phosphate [EC 5.3.1.8]. Catalysed by mannose-6-phosphate isomerase (manA, MPI, K01809); glucose/mannose-6-phosphate isomerase (pgi-pmi, K15916); mannose-1-phosphate guanylyltransferase / mannose-6-phosphate isomerase (algA, xanB, K16011); mannose-6-phosphate isomerase (pmi, K28465). Genes: human MPI; budding yeast PMI40; Arabidopsis DIN9, MEE31; E. coli manA.
(2) Reaction R01818: D-Mannose 6-phosphate <=> D-Mannose 1-phosphate [EC 5.4.2.8]. Catalysed by phosphomannomutase (manB, K01840); phosphomannomutase / phosphoglucomutase (pmm-pgm, K15778); mannose-1-phosphate guanylyltransferase / phosphomannomutase (K16881). Genes: human PMM1, PMM2; E. coli cpsG.
(3) D-Mannose 1-phosphate <=> GDP-mannose. Reaction R00885: GTP + D-Mannose 1-phosphate <=> Diphosphate + GDP-mannose [EC 2.7.7.13]. Catalysed by mannose-1-phosphate guanylyltransferase (GMPP, K00966); mannose-1-phosphate guanylyltransferase (manC, cpsB, K00971); mannose-1-phosphate guanylyltransferase / mannose-6-phosphate isomerase (algA, xanB, K16011); mannose-1-phosphate guanylyltransferase / phosphomannomutase (K16881). Genes: human GMPPB, GMPPA; budding yeast PSA1; Arabidopsis AT1G74910, AT2G04650, CYT1, AT3G55590, AT4G30570; E. coli cpsB.
(4) GDP-mannose => GDP-4-dehydro-6-deoxy-D-mannose. Reaction R00888 (gmd), as in step 1 of module M01017.
(5) GDP-4-dehydro-6-deoxy-D-mannose => GDP-4-amino-4,6-dideoxy-alpha-D-mannose. Reaction R10460 (per), as in step 2 of module M01034.

## Further reactions
Reaction R12554: UDP-2-acetamido-2,6-dideoxy-beta-L-arabino-hexos-4-ulose <=> UDP-2-acetamido-4-dehydro-2,6-dideoxyglucose [EC 5.1.3.-].
Reaction R01387: UDP-glucuronate <=> UDP-L-iduronate [EC 5.1.3.-].
Ferrocytochrome b5 + N-Acetylneuraminate => Ferricytochrome b5 + N-Glycoloyl-neuraminate. Reaction R01803: N-Acetylneuraminate + 2 Ferrocytochrome b5 + Oxygen + 2 H+ <=> N-Glycoloyl-neuraminate + 2 Ferricytochrome b5 + H2O [EC 1.14.18.2]. Catalysed by CMP-N-acetylneuraminate monooxygenase (CMAH, K08080).
N-Glycoloyl-neuraminate <=> CMP-N-glycoloylneuraminate. Reaction R04215: CTP + N-Glycoloyl-neuraminate <=> Diphosphate + CMP-N-glycoloylneuraminate [EC 2.7.7.43]. Catalysed by N-acylneuraminate cytidylyltransferase (neuA, nnaC, K00983); N-acylneuraminate/3-deoxy-D-glycero-D-galacto-nononate cytidylyltransferase (CMAS, K21749). Genes: human CMAS.
Ferricytochrome b5 => Ferrocytochrome b5. Reaction R00100: NADH + 2 Ferricytochrome b5 <=> NAD+ + 2 Ferrocytochrome b5 + H+ [EC 1.6.2.2]. Catalysed by cytochrome-b5 reductase (CYB5R, K00326). Genes: human RIPPLY2-CYB5R4, CYB5R3, CYB5R4, CYB5R2, CYB5R1, CYB5R5; budding yeast CBR1, MCR1, AIM33, PGA3; Arabidopsis CBR, AT5G20080.
N-Acetylneuraminate => N-Acetyl-D-mannosamine. Reaction R01811: N-Acetylneuraminate <=> N-Acetyl-D-mannosamine + Pyruvate [EC 4.1.3.3]. Catalysed by N-acetylneuraminate lyase (nanA, NPL, K01639). Genes: human NPL; E. coli nanA.
D-Glucose 1-phosphate <=> UDP-glucose. Reaction R00289: UTP + D-Glucose 1-phosphate <=> Diphosphate + UDP-glucose [EC 2.7.7.64, 2.7.7.9]. Catalysed by UTP--glucose-1-phosphate uridylyltransferase (UGP2, galU, K00963); UDP-sugar pyrophosphorylase (USP, K12447); UTP---glucose-1-phosphate uridylyltransferase (UGP3, K22920); UTP---glucose-1-phosphate uridylyltransferase (cugP, K28660). Genes: human UGP2; budding yeast YHL012W, UGP1; Arabidopsis UGP1, UGP2, USP, UGP3; E. coli galU, galF.
Reaction R12586: UDP-2,3-diacetamido-2,3-dideoxy-alpha-D-mannuronate <=> UDP-2,3-dideoxy-2-acetamido-3-acetamidino-alpha-D-mannuronic acid. Catalysed by aminotransferase (wbpG, K24326).
UDP-2-acetamido-2,6-dideoxy-beta-L-lyxo-4-hexulose => UDP-2-acetamido-2,6-dideoxy-beta-L-mannose. Reaction R12604: UDP-2-acetamido-2,6-dideoxy-beta-L-lyxo-4-hexulose + NADPH + H+ <=> UDP-2-acetamido-2,6-dideoxy-beta-L-mannose + NADP+ [EC 1.1.1.-].
Reaction R12551: UDP-2-acetamido-2,6-dideoxy-beta-L-mannose <=> UDP-2-acetamido-2,6-dideoxy-beta-L-glucose [EC 5.1.3.-].
Reaction R12584: UDP-N-acetyl-beta-L-fucosamine <=> UDP-2,6-dideoxy-2-acetamidino-beta-L-galactose. Catalysed by putative aminotransferase (wbuX, K24259).
UDP-N-acetyl-D-galactosaminuronic acid => UDP-2-acetamido-2-deoxy-alpha-D-galacturonamide. Reaction R12590: UDP-N-acetyl-D-galactosaminuronic acid + ATP + L-Glutamine + H2O <=> UDP-2-acetamido-2-deoxy-alpha-D-galacturonamide + AMP + L-Glutamate + Diphosphate [EC 6.3.5.-]. Catalysed by glutamine-dependent amidotransferase (wbpS, K24327).
Reaction R13088: UDP-N-acetyl-D-galactosaminuronic acid <=> UDP-2-acetamido-2-deoxy-L-altruronic acid. Catalysed by UDP-GalNAcA 5-epimerase (wbgV, K26218).
N-Acetyl-alpha-D-glucosamine 1-phosphate => UDP-N-acetyl-alpha-D-glucosamine. Reaction R00416: UTP + N-Acetyl-alpha-D-glucosamine 1-phosphate <=> Diphosphate + UDP-N-acetyl-alpha-D-glucosamine [EC 2.7.7.23]. Catalysed by UDP-N-acetylglucosamine/UDP-N-acetylgalactosamine diphosphorylase (UAP1, K00972); bifunctional UDP-N-acetylglucosamine pyrophosphorylase / glucosamine-1-phosphate N-acetyltransferase (glmU, K04042); UDP-N-acetylglucosamine pyrophosphorylase (glmU, K11528); UDP-N-acetylglucosamine diphosphorylase / glucose-1-phosphate thymidylyltransferase / UDP-N-acetylgalactosamine diphosphorylase / glucosamine-1-phosphate N-acetyltransferase / galactosamine-1-phosphate N-acetyltransferase (K23144). Genes: human UAP1, UAP1L1; budding yeast QRI1; Arabidopsis GlcNAc1pUT1, GlcNAc1pUT2; E. coli glmU.

## Modules
CMP-KDO biosynthesis, ribulose-5P => CMP-KDO (M00063)
ADP-LDmanHep biosynthesis, sedoheptulose-7P => ADP-LDmanHep (M00064)
Und-P-alpha-L-Ara4N biosynthesis, UDP-Glc => UDP-L-Ara4FN => Und-P-alpha-L-Ara4N (M00761)
dTDP-L-Rha biosynthesis, Glc-1P => dTDP-L-Rha (M00793)
CMP-Neu5Ac biosynthesis, bacteria, UDP-GlcNAc => CMP-Neu5Ac (M00922)
UDP-L-FucNAc biosynthesis, UDP-GlcNAc => UDP-L-FucNAc (M00923)
CMP-Neu5Ac/Neu5Gc biosynthesis, animals, UDP-GlcNAc => CMP-Neu5Ac => CMP-Neu5Gc (M00955)
CMP-KDN biosynthesis, Man-6P => CMP-KDN (M00954)
dTDP-D-Fuc3NAc biosynthesis, Glc-1P => dTDP-D-Fuc3NAc (M01023)
GDP-L-Fuc biosynthesis, GDP-Man => GDP-L-Fuc (M01016)
UDP-D-FucNAc4N biosynthesis, UDP-GlcNAc => UDP-D-FucNAc4N (M01037)
GDP-DDmanHep biosynthesis, sedoheptulose-7P => GDP-DDmanHep (M01028)
CDP-Tyv biosynthesis, Glc-1P => CDP-Par => CDP-Tyv (M01029)
CDP-Abe biosynthesis, Glc-1P => CDP-Abe (M01030)
UDP-yelosamine biosynthesis, UDP-GlcNAc => UDP-yelosamine (M01033)
UDP-D-FucNAc biosynthesis, UDP-GlcNAc => UDP-D-FucNAc (M01032)
UDP-GalNAcA biosynthesis, UDP-GlcNAc => UDP-GalNAcA (M01036)
CDP-Asc biosynthesis, Glc-1P => CDP-Asc (M01031)
GDP-L-Col biosynthesis, GDP-Man => GDP-L-Col (M01017)
GDP-D-Rha4NFormyl biosynthesis, GDP-Man => GDP-D-Rha4N => GDP-D-Rha4NFormyl (M01034)
UDP-ManNAc3NAcA biosynthesis, UDP-GlcNAc => UDP-ManNAc3NAcA (M01035)
GDP-D-Rha4N biosynthesis, Fru-6P => GDP-D-Rha4N (M01006)
CMP-Pse5Ac7Ac biosynthesis, UDP-GlcNAc => CMP-Pse5Ac7Ac (M01007)
UDP-QuiNAc biosynthesis, UDP-GlcNAc => UDP-QuiNAc (M01009)
UDP-BacNAc4NAc biosynthesis, UDP-GlcNAc => UDP-BacNAc4NAc (M01010)
UDP-ManNAcA biosynthesis, UDP-GlcNAc => UDP-ManNAcA (M01014)
CMP-8eLeg5Ac7Ac biosynthesis, UDP-GlcNAc => CMP-8eLeg5Ac7Ac (M01008)
CMP-Leg5Ac7Ac biosynthesis, UDP-BacNAc4NAc => CMP-Leg5Ac7Ac (M01011)
CMP-Leg5Ac7Ala biosynthesis, UDP-GlcNAc => CMP-Leg5Ac7Ala (M01012)
UDP-L-Rha biosynthesis, UDP-Glc => UDP-L-Rha (M01021)
dTDP-6-deoxy-L-Tal biosynthesis, Glc-1P => dTDP-6-deoxy-L-Tal (M01022)
GDP-D-Rha4NAc biosynthesis, GDP-Man => GDP-D-Rha4N => GDP-D-Rha4NAc (M01020)
dTDP-Qui3NAc biosynthesis, Glc-1P => dTDP-Qui3NAc (M01024)
dTDP-D-Fucf biosynthesis, Glc-1P => dTDP-D-Fucf (M01027)
dTDP-D-Fuc4NAc biosynthesis, Glc-1P => dTDP-D-Fuc4NAc (M01025)
GDP-D-Rha biosynthesis, GDP-Man => GDP-D-Rha (M01018)
GDP-6-deoxy-Tal biosynthesis, GDP-Man => GDP-6-deoxy-Tal (M01019)
UDP-XylNAc biosynthesis, UDP-GlcNAc => UDP-XylNAc (M01005)
dTDP-Qui4NAc biosynthesis, Glc-1P => dTDP-Qui4NAc (M01026)

## Related pathways
Pentose phosphate pathway (map00030)
Fructose and mannose metabolism (map00051)
Amino sugar and nucleotide sugar metabolism (map00520)
Lipopolysaccharide biosynthesis (map00540)

## References
Samuel G and Reeves P. Biosynthesis of O-antigens: genes and pathways involved in nucleotide sugar precursor synthesis and O-antigen assembly. Carbohydr Res 338:2503-19 (2003) doi:10.1016/j.carres.2003.07.009
Burrows LL et al. Molecular characterization of the Pseudomonas aeruginosa serotype O5 (PAO1) B-band lipopolysaccharide gene cluster. Mol Microbiol 22:481-95 (1996) PMID:8939432
Belanger M et al. Functional analysis of genes responsible for the synthesis of the B-band O antigen of Pseudomonas aeruginosa serotype O6 lipopolysaccharide. Microbiology 145 ( Pt 12):3505-21 (1999) doi:10.1099/00221287-145-12-3505
Dean CR and Goldberg JB. The wbpM gene in Pseudomonas aeruginosa serogroup O17 resides on a cryptic copy of the serogroup O11 O antigen gene locus. FEMS Microbiol Lett 187:59-63 (2000) doi:10.1111/j.1574-6968.2000.tb09137.x
Feng L et al. Structural and genetic characterization of enterohemorrhagic Escherichia coli O145 O antigen and development of an O145 serogroup-specific PCR assay. J Bacteriol 187:758-64 (2005) doi:10.1128/JB.187.2.758-764.2005
Westman EL et al. Biosynthesis of a rare di-N-acetylated sugar in the lipopolysaccharides of both Pseudomonas aeruginosa and Bordetella pertussis occurs via an identical scheme despite different gene clusters. J Bacteriol 190:6060-9 (2008) doi:10.1128/JB.00579-08
King JD et al. Review: Lipopolysaccharide biosynthesis in Pseudomonas aeruginosa. Innate Immun 15:261-312 (2009) doi:10.1177/1753425909106436
Perepelov AV et al. Structure of the O-antigen and characterization of the O-antigen gene cluster of Escherichia coli O108 containing 5,7-diacetamido-3,5,7,9-tetradeoxy-L-glycero-D-galacto-non-2-ulosonic (8-epilegionaminic) acid. Biochemistry (Mosc) 75:19-24 (2010) doi:10.1134/s0006297910010037
Hwang S et al. The Biosynthesis of UDP-D-QuiNAc in Bacillus cereus ATCC 14579. PLoS One 10:e0133790 (2015) doi:10.1371/journal.pone.0133790
McDonald ND et al. Structural and functional characterization of a modified legionaminic acid involved in glycosylation of a bacterial lipopolysaccharide. J Biol Chem 293:19113-19126 (2018) doi:10.1074/jbc.RA118.004966
PubMed ids linked to this entry: 10627048, 10828401, 14670712, 15629947, 18621892, 19710102, 20331420, 26207987, 30315110, 8939432
